Glycerophospholipid metabolism in Tropheryma whipplei (strain TW08/27) (Whipple's bacillus)

Class: Membrane lipid metabolism

Member: Glycerol-3-phosphate dehydrogenase [NAD(P)+], gene gpsA (TW256), UniProt Q83I37, EC 1.1.1.94
  dihydroxyacetone phosphate + NADH + H(+) => sn-glycerol 3-phosphate + NAD(+) [RHEA:11092]
  dihydroxyacetone phosphate + NADPH + H(+) => sn-glycerol 3-phosphate + NADP(+) [RHEA:11096]
  Location: Cytoplasm
  Evidence for the pathway: by sequence model
